Organism: Mesorhizobium japonicum (strain LMG 29417 / CECT 9101 / MAFF 303099) (Mesorhizobium loti (strain MAFF 303099))

Sub-pathway: 5-amino-1-(5-phospho-D-ribosyl)imidazole from N(2)-formyl-N(1)-(5-phospho-D-ribosyl)glycinamide
Step 1 of 2: Phosphoribosylformylglycinamidine synthase subunit PurL, gene purL (mll0057), UniProt Q98NN7, EC 6.3.5.3
  N(2)-formyl-N(1)-(5-phospho-beta-D-ribosyl)glycinamide + L-glutamine + ATP + H2O = 2-formamido-N(1)-(5-O-phospho-beta-D-ribosyl)acetamidine + L-glutamate + ADP + phosphate + H(+) [RHEA:17129]
  Location: Cytoplasm
  Function: Part of the phosphoribosylformylglycinamidine synthase complex involved in the purines biosynthetic pathway. Catalyzes the ATP-dependent conversion of formylglycinamide ribonucleotide (FGAR) and glutamine to yield formylglycinamidine ribonucleotide (FGAM) and glutamate. The FGAM synthase complex is composed of three subunits. PurQ produces an ammonia molecule by converting glutamine to glutamate. PurL transfers the ammonia molecule to FGAR to form FGAM in an ATP-dependent manner. PurS interacts with PurQ and PurL and is thought to assist in the transfer of the ammonia molecule from PurQ to PurL.
  Evidence for the pathway: by sequence model
Step 1 of 2: Phosphoribosylformylglycinamidine synthase subunit PurQ, gene purQ (mll0065), UniProt Q98NN0, EC 6.3.5.3, 3.5.1.2
  N(2)-formyl-N(1)-(5-phospho-beta-D-ribosyl)glycinamide + L-glutamine + ATP + H2O = 2-formamido-N(1)-(5-O-phospho-beta-D-ribosyl)acetamidine + L-glutamate + ADP + phosphate + H(+) [RHEA:17129]
  L-glutamine + H2O = L-glutamate + NH4(+) [RHEA:15889]
  Location: Cytoplasm
  Function: Part of the phosphoribosylformylglycinamidine synthase complex involved in the purines biosynthetic pathway. Catalyzes the ATP-dependent conversion of formylglycinamide ribonucleotide (FGAR) and glutamine to yield formylglycinamidine ribonucleotide (FGAM) and glutamate. The FGAM synthase complex is composed of three subunits. PurQ produces an ammonia molecule by converting glutamine to glutamate. PurL transfers the ammonia molecule to FGAR to form FGAM in an ATP-dependent manner. PurS interacts with PurQ and PurL and is thought to assist in the transfer of the ammonia molecule from PurQ to PurL.
  Evidence for the pathway: by sequence model
Step 2 of 2: Phosphoribosylformylglycinamidine cyclo-ligase, gene purM (mll7962), UniProt Q984K6, EC 6.3.3.1
  2-formamido-N(1)-(5-O-phospho-beta-D-ribosyl)acetamidine + ATP = 5-amino-1-(5-phospho-beta-D-ribosyl)imidazole + ADP + phosphate + H(+) [RHEA:23032]
  Location: Cytoplasm
  Evidence for the pathway: by sequence model

Sub-pathway: 5-amino-1-(5-phospho-D-ribosyl)imidazole-4-carboxamide from 5-amino-1-(5-phospho-D-ribosyl)imidazole-4-carboxylate
Step 1 of 2: Phosphoribosylaminoimidazole-succinocarboxamide synthase 1, gene purC1 (mll0069), UniProt Q98NM8, EC 6.3.2.6
  5-amino-1-(5-phospho-D-ribosyl)imidazole-4-carboxylate + L-aspartate + ATP = (2S)-2-[5-amino-1-(5-phospho-beta-D-ribosyl)imidazole-4-carboxamido]succinate + ADP + phosphate + 2 H(+) [RHEA:22628]
Step 1 of 2: Putative phosphoribosylaminoimidazole-succinocarboxamide synthase 2, gene purC2 (mll2603), UniProt Q98I23, EC 6.3.2.6
  5-amino-1-(5-phospho-D-ribosyl)imidazole-4-carboxylate + L-aspartate + ATP = (2S)-2-[5-amino-1-(5-phospho-beta-D-ribosyl)imidazole-4-carboxamido]succinate + ADP + phosphate + 2 H(+) [RHEA:22628]

Sub-pathway: 5-formamido-1-(5-phospho-D-ribosyl)imidazole-4-carboxamide from 5-amino-1-(5-phospho-D-ribosyl)imidazole-4-carboxamide (10-formyl THF route)
Step 1 of 1: Bifunctional purine biosynthesis protein PurH, gene purH (mlr4101), UniProt Q98ES7, EC 2.1.2.3, 3.5.4.10
  (6R)-10-formyltetrahydrofolate + 5-amino-1-(5-phospho-beta-D-ribosyl)imidazole-4-carboxamide = 5-formamido-1-(5-phospho-D-ribosyl)imidazole-4-carboxamide + (6S)-5,6,7,8-tetrahydrofolate [RHEA:22192]
  IMP + H2O = 5-formamido-1-(5-phospho-D-ribosyl)imidazole-4-carboxamide [RHEA:18445]
  Evidence for the pathway: by sequence model

Sub-pathway: IMP from 5-formamido-1-(5-phospho-D-ribosyl)imidazole-4-carboxamide
Step 1 of 1: Bifunctional purine biosynthesis protein PurH, gene purH (mlr4101), UniProt Q98ES7, EC 2.1.2.3, 3.5.4.10
  (6R)-10-formyltetrahydrofolate + 5-amino-1-(5-phospho-beta-D-ribosyl)imidazole-4-carboxamide = 5-formamido-1-(5-phospho-D-ribosyl)imidazole-4-carboxamide + (6S)-5,6,7,8-tetrahydrofolate [RHEA:22192]
  IMP + H2O = 5-formamido-1-(5-phospho-D-ribosyl)imidazole-4-carboxamide [RHEA:18445]
  Evidence for the pathway: by sequence model

Sub-pathway: N(1)-(5-phospho-D-ribosyl)glycinamide from 5-phospho-alpha-D-ribose 1-diphosphate
Step 2 of 2: Phosphoribosylamine--glycine ligase, gene purD (mlr7447), UniProt Q986A5, EC 6.3.4.13
  5-phospho-beta-D-ribosylamine + glycine + ATP = N(1)-(5-phospho-beta-D-ribosyl)glycinamide + ADP + phosphate + H(+) [RHEA:17453]
  Cofactors: Mg(2+), Mn(2+)
  Evidence for the pathway: by sequence model

Pathway: IMP biosynthesis via de novo pathway (purine metabolism) in Mesorhizobium japonicum (strain LMG 29417 / CECT 9101 / MAFF 303099) (Mesorhizobium loti (strain MAFF 303099)).
